One subsystem of iECP_1309, a genome-scale metabolic model of Escherichia coli 536: 16 reactions and 15 genes.

- (R)-2,3-Dihydroxy-3-methylbutanoate -> 3-Methyl-2-oxobutanoate + H2O in the cytosol. Dihydroxy-acid dehydratase (2,3-dihydroxy-3-methylbutanoate) (EC 4.2.1.9), encoded by ECP_3964. Rhea 24810, 24811; KEGG R04441; MetaNetX MNXR97358.
- 3-Methyl-2-oxobutanoate + Acetyl-CoA + H2O -> 3-Carboxy-3-hydroxy-4-methylpentanoate + CoA + H+ in the cytosol. 2-isopropylmalate synthase (EC 2.3.3.13), encoded by ECP_0076. Rhea 21527, 21525; KEGG R01213; MetaNetX MNXR100879.
- 2-Isopropylmaleate + H2O <-> 3-Carboxy-3-hydroxy-4-methylpentanoate in the cytosol. 2-isopropylmalate hydratase (EC 4.2.1.33), encoded by ECP_0073 and ECP_0074. Rhea 16293, 16295; KEGG R03968; MetaNetX MNXR100826.
- 2-Oxoglutarate + L-Valine <-> 3-Methyl-2-oxobutanoate + L-Glutamate in the cytosol. Valine transaminase (EC 2.6.1.42, 2.6.1.6), encoded by ECP_3963. Rhea 24813, 24816; KEGG R01214; MetaNetX MNXR96230.
- 3-Methyl-2-oxobutanoate + L-Alanine <-> Pyruvate + L-Valine in the cytosol. Valine-pyruvate aminotransferase (EC 2.6.1.66), encoded by ECP_3676. Rhea 22915, 22914; KEGG R01215; MetaNetX MNXR105217.
- 2-Oxobutanoate + H+ + Pyruvate -> (S)-2-Aceto-2-hydroxybutanoate + CO2 in the cytosol. 2-aceto-2-hydroxybutanoate synthase (EC 2.2.1.6), encoded by (ECP_3877 and ECP_3878) or (ECP_0079 and ECP_0080). Rhea 27657, 27655; KEGG R08648; MetaNetX MNXR95260.
- (S)-2-Aceto-2-hydroxybutanoate + H+ + NADPH <-> (R)-2,3-Dihydroxy-3-methylpentanoate + NADP+ in the cytosol. Ketol-acid reductoisomerase (2-Acetolactate) (EC 1.1.1.86), encoded by ECP_3967. Rhea 13496, 13494; MetaNetX MNXR100902.
- (R)-2,3-Dihydroxy-3-methylpentanoate -> (S)-3-Methyl-2-oxopentanoate + H2O in the cytosol. Dihydroxy-acid dehydratase (2,3-dihydroxy-3-methylpentanoate) (EC 4.2.1.9), encoded by ECP_3964. Rhea 27694, 27696; KEGG R05070; MetaNetX MNXR97359.
- 2-Oxoglutarate + L-Isoleucine <-> (S)-3-Methyl-2-oxopentanoate + L-Glutamate in the cytosol. Isoleucine transaminase (EC 2.6.1.42), encoded by ECP_3963. Rhea 24803, 24802; KEGG R02199; MetaNetX MNXR96228.
- 4-Methyl-2-oxopentanoate + L-Glutamate -> 2-Oxoglutarate + L-Leucine in the cytosol. Leucine transaminase (irreversible) (EC 2.6.1.42, 2.6.1.6, 2.6.1.67), encoded by ECP_3963 or ECP_4273. Rhea 18323, 18324; KEGG R01090; MetaNetX MNXR96229.
- H+ + 2 Pyruvate -> (S)-2-Acetolactate + CO2 in the cytosol. Acetolactate synthase (EC 2.2.1.6), encoded by (ECP_3877 and ECP_3878) or (ECP_0079 and ECP_0080). Rhea 25252, 25251; KEGG R00226; MetaNetX MNXR95271.
- (R)-2,3-Dihydroxy-3-methylbutanoate + NADP+ <-> (S)-2-Acetolactate + H+ + NADPH in the cytosol. Ketol-acid reductoisomerase (2,3-dihydroxy-3-methylbutanoate) (EC 1.1.1.86, 1.1.1.383), encoded by ECP_3967. Rhea 22070, 22068; KEGG R04439; MetaNetX MNXR97523.
- 3-Carboxy-2-hydroxy-4-methylpentanoate + NAD+ -> 3-Carboxy-4-methyl-2-oxopentanoate + H+ + NADH in the cytosol. 3-isopropylmalate dehydrogenase (EC 1.1.1.85), encoded by ECP_0075. Rhea 10894, 10893; KEGG R04426; MetaNetX MNXR100878.
- 3-Carboxy-4-methyl-2-oxopentanoate + H+ -> 4-Methyl-2-oxopentanoate + CO2 in the cytosol. 2-Oxo-4-methyl-3-carboxypentanoate decarboxylation (EC 1.1.1.85), spontaneous (no gene). Rhea 25078, 25080; KEGG R01652; MetaNetX MNXR102180.
- 3-Carboxy-2-hydroxy-4-methylpentanoate <-> 2-Isopropylmaleate + H2O in the cytosol. 3-isopropylmalate dehydratase (EC 4.2.1.33), encoded by ECP_0073 and ECP_0074. Rhea 10679, 10677; KEGG R04001; MetaNetX MNXR100827.
- L-Threonine -> 2-Oxobutanoate + Ammonium in the cytosol. L-threonine deaminase (EC 4.3.1.19), encoded by ECP_3210 or ECP_3965. Rhea 22108, 22111; KEGG R00996; MetaNetX MNXR104714.

Genes: ECP_3877, ECP_3878, ECP_0079, ECP_0080, ECP_3964, ECP_3963, ECP_0075, ECP_0073, ECP_0074, ECP_0076, ECP_3967, ECP_4273, ECP_3210, ECP_3965, ECP_3676

Subsystem: Valine, Leucine, and Isoleucine Metabolism